Reaction: S-Adenosyl-L-methionine + 8-Amino-7-oxononanoate <-> 7,8-Diaminononanoate + S-Adenosyl-4-methylthio-2-oxobutanoate (SABIO-RK)

Escherichia coli: adenosylmethionine---8-amino-7-oxononanoate transaminase (EC 2.6.1.62).
  8-Amino-7-oxononanoate + S-Adenosyl-L-methionine => 7,8-Diaminononanoate + S-Adenosyl-4-methylthio-2-oxobutanoate; recombinant; pH 9, 25 °C; rate const. 0.016 ± 0.004 s^-1, concentration(unknown compound) 4.5e-06 M, Km(S-Adenosyl-L-methionine) 0.0003 ± 5e-05 M, concentration(S-Adenosyl-L-methionine) 1e-05 to 0.001 M, rate const. 47 ± 1 s^-1
Escherichia coli: adenosylmethionine---8-amino-7-oxononanoate transaminase (EC 2.6.1.62), bioA (P12995). Source: Biosynthesis of 7, 8-diaminopelargonic acid from 7-keto-8-aminopelargonic acid and S-adenosyl-L-methionine. The kinetics of the reaction (PMID 1092682).
  S-Adenosyl-L-methionine + 8-Amino-7-oxononanoate => 7,8-Diaminononanoate + S-Adenosyl-4-methylthio-2-oxobutanoate; cofactor Pyridoxal phosphate; rate law Ping Pong Bi Bi; pH 8.5, 37 °C; Km(8-Amino-7-oxononanoate) 1.2e-06 ± 1e-07 M, Vmax 2.633e-06 ± 1e-07 mol s^-1 g^-1, kcat 0.2833 s^-1, concentration(Pyridoxal phosphate) 4e-05 M, concentration(8-Amino-7-oxononanoate) 0 to 5e-05 M, concentration(unknown compound) 2.333e-09 katal l^-1, concentration(S-Adenosyl-4-methylthio-2-oxobutanoate) 0 to 0.0025 M, Km(S-Adenosyl-4-methylthio-2-oxobutanoate) 0.0002 ± 0.0001 M
  8-Amino-7-oxononanoate + S-Adenosyl-L-methionine => 7,8-Diaminononanoate + S-Adenosyl-4-methylthio-2-oxobutanoate; cofactor Pyridoxal phosphate; rate law Competitive substrate inhibition; pH 8.5, 37 °C; concentration(Pyridoxal phosphate) 4e-05 M, concentration(unknown compound) 2.333e-09 katal l^-1, Ki(8-Amino-7-oxononanoate) 2.5e-05 ± 2e-06 M, concentration(8-Amino-7-oxononanoate) 5e-07 to 5e-05 M
  8-Amino-7-oxononanoate + S-Adenosyl-L-methionine => 7,8-Diaminononanoate + S-Adenosyl-4-methylthio-2-oxobutanoate; cofactor Pyridoxal phosphate; pH 8.5, 37 °C; concentration(8-Amino-7-oxononanoate) 9.1e-06 M, concentration(unknown compound) 2.333e-09 katal l^-1, concentration(S-Adenosyl-4-methylthio-2-oxobutanoate) 0.0023 M, Km(Pyridoxal phosphate) 0.032 ± 0.002 M
  S-Adenosyl-L-methionine + 8-Amino-7-oxononanoate => 7,8-Diaminononanoate + S-Adenosyl-4-methylthio-2-oxobutanoate; inhibited by S-Adenosyl-L-ethionine; cofactor Pyridoxal phosphate; rate law Noncompetitive inhibition; pH 8.5, 37 °C; concentration(S-Adenosyl-L-ethionine) 0 to 0.002 M, Ki(S-Adenosyl-L-ethionine) 0.0029 M, concentration(unknown compound) 2.333e-09 katal l^-1, concentration(Pyridoxal phosphate) 4e-05 M, concentration(S-Adenosyl-L-methionine) 0 to 0.002 M, concentration(8-Amino-7-oxononanoate) 1e-06 M
  S-Adenosyl-L-methionine + 8-Amino-7-oxononanoate => 7,8-Diaminononanoate + S-Adenosyl-4-methylthio-2-oxobutanoate; inhibited by S-Adenosyl-L-ethionine; cofactor Pyridoxal phosphate; rate law Noncompetitive inhibition; pH 8.5, 37 °C; Ki(S-Adenosyl-L-ethionine) 0.0041 M, concentration(8-Amino-7-oxononanoate) 0 to 0.002 M, concentration(S-Adenosyl-L-methionine) 0.0005 M, concentration(Pyridoxal phosphate) 4e-05 M, concentration(unknown compound) 2.333e-09 katal l^-1, concentration(S-Adenosyl-L-ethionine) 0 to 0.002 M
  8-Amino-7-oxononanoate + S-Adenosyl-L-methionine => 7,8-Diaminononanoate + S-Adenosyl-4-methylthio-2-oxobutanoate; inhibited by S-Adenosyl-L-(2-hydroxy-4-methylthio)butanoate; cofactor Pyridoxal phosphate; rate law Competitive inhibition; pH 8.5, 37 °C; concentration(unknown compound) 2.333e-09 katal l^-1, Ki(S-Adenosyl-L-(2-hydroxy-4-methylthio)butanoate) 0.0005 M, concentration(S-Adenosyl-L-methionine) 0 to 0.001 M, concentration(8-Amino-7-oxononanoate) 1e-06 M, concentration(S-Adenosyl-L-(2-hydroxy-4-methylthio)butanoate) 0 to 0.0025 M, concentration(Pyridoxal phosphate) 4e-05 M
  S-Adenosyl-L-methionine + 8-Amino-7-oxononanoate => S-Adenosyl-4-methylthio-2-oxobutanoate + 7,8-Diaminononanoate; inhibited by Adenosine; cofactor Pyridoxal phosphate; rate law Competitive inhibition; pH 8.5, 37 °C; concentration(8-Amino-7-oxononanoate) 1e-06 M, concentration(unknown compound) 2.333e-09 katal l^-1, Ki(Adenosine) 0.005 M, concentration(Adenosine) 0 to 0.005 M, concentration(Pyridoxal phosphate) 4e-05 M, concentration(S-Adenosyl-L-methionine) 0 to 0.002 M
  8-Amino-7-oxononanoate + S-Adenosyl-L-methionine => S-Adenosyl-4-methylthio-2-oxobutanoate + 7,8-Diaminononanoate; inhibited by Adenine; cofactor Pyridoxal phosphate; rate law Noncompetitive inhibition; pH 8.5, 37 °C; concentration(Pyridoxal phosphate) 4e-05 M, concentration(unknown compound) 2.333e-09 katal l^-1, concentration(8-Amino-7-oxononanoate) 1e-06 M, concentration(S-Adenosyl-L-methionine) 0 to 0.002 M, Ki(Adenine) 0.011 M, concentration(Adenine) 0 to 0.008 M
  S-Adenosyl-L-methionine + 8-Amino-7-oxononanoate => 7,8-Diaminononanoate + S-Adenosyl-4-methylthio-2-oxobutanoate; inhibited by Adenine; cofactor Pyridoxal phosphate; rate law Noncompetitive inhibition; pH 8.5, 37 °C; concentration(Adenine) 0 to 0.008 M, concentration(unknown compound) 2.333e-09 katal l^-1, concentration(Pyridoxal phosphate) 4e-05 M, concentration(8-Amino-7-oxononanoate) 0 to 5e-05 M, concentration(S-Adenosyl-L-methionine) 0.0005 M, Ki(Adenine) 0.02 M
  S-Adenosyl-L-methionine + 8-Amino-7-oxononanoate => S-Adenosyl-4-methylthio-2-oxobutanoate + 7,8-Diaminononanoate; inhibited by 7-Amino-8-oxononanoate; cofactor Pyridoxal phosphate; rate law Noncompetitive inhibition; pH 8.5, 37 °C; concentration(8-Amino-7-oxononanoate) 1e-06 M, concentration(S-Adenosyl-L-methionine) 0 to 0.002 M, concentration(unknown compound) 2.333e-09 katal l^-1, concentration(Pyridoxal phosphate) 4e-05 M, Ki(7-Amino-8-oxononanoate) 0.0002 M, concentration(7-Amino-8-oxononanoate) 0 to 0.002 M
  S-Adenosyl-L-methionine + 8-Amino-7-oxononanoate => S-Adenosyl-4-methylthio-2-oxobutanoate + 7,8-Diaminononanoate; cofactor Pyridoxamine phosphate; pH 8.5, 37 °C; concentration(unknown compound) 2.333e-09 katal l^-1, concentration(S-Adenosyl-4-methylthio-2-oxobutanoate) 0.0023 M, Km(Pyridoxamine phosphate) 0.021 ± 0.002 M, concentration(8-Amino-7-oxononanoate) 9.1e-06 M
Escherichia coli: adenosylmethionine---8-amino-7-oxononanoate transaminase (EC 2.6.1.62), bioA (P12995). Source: The dual-specific active site of 7,8-diaminopelargonic acid synthase and the effect of the R391A mutation (PMID 12379100).
  S-Adenosyl-4-methylthio-2-oxobutanoate + 7,8-Diaminononanoate => S-Adenosyl-L-methionine + 8-Amino-7-oxononanoate; recombinant; pH 9, 25 °C; rate const. 0.79 ± 0.01 s^-1, rate const. 9.1e+05 ± 2e+04 M^-1 s^-1, Km(7,8-Diaminononanoate) 1e-06 ± 1e-07 M, concentration(unknown compound) 5e-07 M, rate const. 0.79 ± 0.01 s^-1, rate const. 0.16 ± 0.02 s^-1
  8-Amino-7-oxononanoate + S-Adenosyl-L-methionine => 7,8-Diaminononanoate + S-Adenosyl-4-methylthio-2-oxobutanoate; rate law Michaelis-Menten; recombinant; pH 9, 25 °C; Km(S-Adenosyl-L-methionine) 0.00015 ± 5e-05 M, concentration(unknown compound) 1.5e-06 M, kcat 0.013 ± 0.001 s^-1
  S-Adenosyl-L-methionine + 8-Amino-7-oxononanoate => 7,8-Diaminononanoate + S-Adenosyl-4-methylthio-2-oxobutanoate
  7,8-Diaminononanoate + S-Adenosyl-4-methylthio-2-oxobutanoate => 8-Amino-7-oxononanoate + S-Adenosyl-L-methionine
Escherichia coli: adenosylmethionine---8-amino-7-oxononanoate transaminase (EC 2.6.1.62), bioA (P12995). Source: Conserved and nonconserved residues in the substrate binding site of 7,8-diaminopelargonic acid synthase from Escherichia coli are essential for catalysis (PMID 14756557).
  8-Amino-7-oxononanoate + S-Adenosyl-L-methionine => 7,8-Diaminononanoate + S-Adenosyl-4-methylthio-2-oxobutanoate; recombinant; pH 9, 22 °C; rate const. 0.79 ± 0.01 s^-1, rate const. 0.016 ± 0.004 s^-1, Km(S-Adenosyl-L-methionine) 0.0003 ± 5e-05 M, concentration(S-Adenosyl-L-methionine) 5e-05 to 0.002 M, Km(7,8-Diaminononanoate) 1e-06 ± 1e-07 M, concentration(7,8-Diaminononanoate) 5e-06 to 7.5e-05 M, concentration(unknown compound) 1e-06 to 2e-06 M
  8-Amino-7-oxononanoate + S-Adenosyl-L-methionine => S-Adenosyl-4-methylthio-2-oxobutanoate + 7,8-Diaminononanoate
  S-Adenosyl-L-methionine + 8-Amino-7-oxononanoate => S-Adenosyl-4-methylthio-2-oxobutanoate + 7,8-Diaminononanoate
  8-Amino-7-oxononanoate + S-Adenosyl-L-methionine => 7,8-Diaminononanoate + S-Adenosyl-4-methylthio-2-oxobutanoate
Escherichia coli: adenosylmethionine---8-amino-7-oxononanoate transaminase (EC 2.6.1.62), bioA (P12995). Source: Inhibition of 7,8-diaminopelargonic acid aminotransferase by amiclenomycin and analogues (PMID 16042602).
  8-Amino-7-oxononanoate + S-Adenosyl-L-methionine => 7,8-Diaminononanoate + S-Adenosyl-4-methylthio-2-oxobutanoate; recombinant; kcat 0.08 s^-1
  8-Amino-7-oxononanoate + S-Adenosyl-L-methionine => 7,8-Diaminononanoate + S-Adenosyl-4-methylthio-2-oxobutanoate; inhibited by Amiclenomycin; rate law Inhibition; recombinant; Ki(Amiclenomycin) 2e-06 M, kinact 0.006667 s^-1
Mycobacterium tuberculosis: adenosylmethionine---8-amino-7-oxononanoate transaminase (EC 2.6.1.62), bioA (P9WQ81). Source: 7,8-Diaminoperlargonic acid aminotransferase from Mycobacterium tuberculosis, a potential therapeutic target. Characterization and inhibition studies (PMID 16984394).
  S-Adenosyl-L-methionine + 8-Amino-7-oxononanoate => S-Adenosyl-4-methylthio-2-oxobutanoate + 7,8-Diaminononanoate; cofactor Pyridoxal phosphate; rate law Ping Pong Bi Bi with competitive substrate inhibition; recombinant; pH 8.6, 37 °C; Km(S-Adenosyl-L-methionine) 0.00078 ± 0.0002 M, Ki(8-Amino-7-oxononanoate) 1.4e-05 ± 2e-06 M, kcat 0.01667 ± 0.003333 s^-1, concentration(Pyridoxal phosphate) 0.0001 M, concentration(8-Amino-7-oxononanoate) 0 to 0.00014 M, Vmax 3.667e-07 ± 1e-07 mol s^-1 g^-1, Km(8-Amino-7-oxononanoate) 3.8e-06 ± 1e-06 M, concentration(S-Adenosyl-L-methionine) 0.00025 to 0.004 M, concentration(unknown compound) 0.00185 mg/ml
  S-Adenosyl-L-methionine + 8-Amino-7-oxononanoate => 7,8-Diaminononanoate + S-Adenosyl-4-methylthio-2-oxobutanoate; inhibited by Amiclenomycin; cofactor Pyridoxal phosphate; rate law Irreversible inactivation; recombinant; pH 8, 37 °C; concentration(Amiclenomycin) 5.7e-06 to 2.57e-05 M, concentration(unknown compound) 0.25 mg/ml, Ki(Amiclenomycin) 1.2e-05 ± 2e-06 M, concentration(Pyridoxal phosphate) 0.0001 M, concentration(8-Amino-7-oxononanoate) 2e-05 M, concentration(S-Adenosyl-L-methionine) 0.001 M, kinact 0.005833 ± 0.0008333 s^-1
  8-Amino-7-oxononanoate + S-Adenosyl-L-methionine => 7,8-Diaminononanoate + S-Adenosyl-4-methylthio-2-oxobutanoate; inhibited by 4-(4c-Aminocyclohexa-2,5-dien-1r-yl)propanol; cofactor Pyridoxal phosphate; rate law Irreversible inactivation; recombinant; pH 8, 37 °C; concentration(unknown compound) 0.25 mg/ml, kinact 0.009333 ± 0.0008333 s^-1, Ki(4-(4c-Aminocyclohexa-2,5-dien-1r-yl)propanol) 2e-05 ± 2e-06 M, concentration(8-Amino-7-oxononanoate) 2e-05 M, concentration(Pyridoxal phosphate) 0.0001 M, concentration(S-Adenosyl-L-methionine) 0.001 M, concentration(4-(4c-Aminocyclohexa-2,5-dien-1r-yl)propanol) 9.8e-06 to 5e-05 M